her7 (ZFIN:ZDB-GENE-000427-6)
GO-CAM causal activity model. Organism: Danio rerio.

Annotated activities:
- her7 acts causally upstream of or within anterior/posterior pattern specification [PMID 12117818]
- her7 acts causally upstream of or within somitogenesis [PMID 12117818]
- her7 acts causally upstream of or within somite specification [PMID 22723933]